microRNA: hsa-miR-330-5p
Species: Homo sapiens
Database: DIANA-TarBase

Experimentally supported targets (101):
IRF2, KIF7, IDE, DAD1, C14orf39, APPL2, NFKBIE, RBM3, PLEKHB2, ELMO2, BARD1, NDEL1, HECTD4, DHX9, STAU1, ANXA2, CFL2, BUB1, RASGRP3, SPTBN1, MGLL, MYC, RDX, CNN3, ING5,
GPCPD1, ARID5B, CALU, SMTNL1, TUT1, NUP153, RBAK, ZC3H11A, ADNP, CEMIP, ITGA5, DDX17, POSTN, GNPTAB, HSPA8, LTBP4, KPNA1, NES, GPR183, UBE2D1, ALDH1L2, ARCN1, FRMD6, SENP2, CCDC71L,
SRPRA, MAPK1, MAP1B, TM9SF1, ENTPD7, BPTF, DIAPH1, EEF2K, MFHAS1, GRB10, PTMS, DDX21, FOSL1, SEC23A, FNDC3B, SMIM3, RAB3GAP1, DDR2, SLC35A4, TLN1, CLIP1, MAP4, ARL5B, BBX, PTGS2,
DSE, IFNAR1, ZEB1, MMP14, AHNAK, PKM, MKI67, EIF4G3, DRAM1, TXNL1, CDCA3, XPO5, HLA-DRB5, COPE, TUBGCP5, TIMP2, ASF1B, DYRK3, HEG1, CALCOCO2, TRAK2, HTT, HYLS1, FUT4, NUFIP2,
MYL9
